Peptide Oxidation
Key event 209, AOP-Wiki

Level of organisation: Molecular
Cell type: eukaryotic cell
Component: process oxidative stress (MP:0003674), action increased
Upstream events: Increase, Reactive oxygen species; Increase, Oxidative metabolism
Downstream events: Cholestasis, Pathology; Increase, Cytotoxicity; KE2 : Decrease, GTPCH-1; KE5 : Decrease, AKT/eNOS activity; KE1 : S-Glutathionylation, eNOS; Activation, JNK
Taxa (evidence): human (high), rodents (high), human and other cells in culture (high)
Life stages: All life stages (high)
Sex: Unspecific (high)

Part of:
- Cholestatic Liver Injury induced by Inhibition of the Bile Salt Export Pump (ABCB11) (AOP 27, as key event)
- Inhibition of pyruvate dehydrogenase kinase leading to hepatocellular adenomas and carcinomas (in mouse and rat) (AOP 108, as key event)
- Peptide Oxidation Leading to Hypertension (AOP 149, as molecular initiating event)
- Activation of c-Jun N-terminal kinase (JNK) and Forkhead box O (FOXO) and reduction of WNT pathways leading to reproductive failure: Integrated multi-OMICS approach for AOP building (AOP 210, as key event)

How it works:
Oxidative stress corresponds to an imbalance between the rate of oxidant production and that of their degradation. The term oxidative stress indicates the outcome of oxidative damage to biologically relevant macromolecules such as nucleic acids, proteins, lipids and carbohydrates. This occurs when oxidative stress-related molecules, generated in the extracellular environment or within the cell, exceed cellular antioxidant defenses. Major reactive oxygen species (ROS), such as hydrogen peroxide (H2O2) and superoxide anion, as well as 4-hydroxy- 2,3-nonenal (HNE) and related 4-hydroxy-2,3-alkenals (HAKs), major aldehydic end-products of lipid peroxidation, can act as potential mediators able to affect signal transduction pathways as well as the proliferative and functional response of target cells. H2O2 and superoxide anion may be also generated as molecular messengers within the cell as part of the cellular response to defined growth factors, cytokines and other mediators. The final consequence at tissue, cellular and molecular level is primarily affected by the steady state concentration of oxidative stress-related molecules. The main biological targets of free radicals are proteins, lipids and DNA.
Major consequences of reaction of ROS, HAKs and NO with biologically relevant macromolecules that can mediate pathophysiological effects:
ROS: DNA: oxidation, strand breaks, genotoxicity Proteins: oxidation, fragmentation, formation of carbonyls Lipids: lipid peroxidation and degradation
HAKs: DNA: adducts (low doses), strand breaks, genotoxicity (high doses) Proteins: adducts (Michael type reactions on Lys, Cys and His residues)
NO: DNA: oxidation, strand breaks Proteins: oxidation, nitrosation, nitration (nytrosylation of tyrosine) Lipids: lipid peroxidation and degradation
Continued oxidative stress can lead to chronic inflammation. Oxidative stress can activate a variety of transcription factors including NF-κB, AP-1, p53, HIF-1α, PPAR-γ, β-catenin/Wnt, and Nrf2. Activation of these transcription factors can lead to the expression of over 500 different genes, including those for growth factors, inflammatory cytokines and chemokines, which can activate inflammatory pathways. [1] [2] [3]
Glutathione (GSH) oxidation refers to the conversion of reduced glutathione to its oxidized form glutathione disulfide (GSSG) in the presence of oxidative species. GSH plays an important role as an anti-oxidant in regulating cellular redox homeostasis, and is mainly present in the cell as the reduced form (98%). Deficiency in GSH or a decrease in GSH/GSSG ratio results in decreased anti-oxidant function and increased susceptibility to oxidative stress, thus making it a marker of cellular redox status. An imbalance in GSH/GSSG ratio has been implicated in the onset and progression of human diseases, such as neurodegenerative diseases, cancers, pulmonary diseases and cardiovascular diseases (Ballatori et al., 2009; Kalinina et al., 2014)

How it is measured or detected:
measuring oxidative stress
Agents for ROS detection are primarily fluorescence based, but recently luminescent based detections have been introduced. The biggest difficulty reported with much of the cellular ROS research has been with the lack of reporter agents specific for discrete molecules. ROS moieties by their nature are reactive with a number of different molecules; as such designing reporter agents has been difficult. With more specific chemistries, particularly for hydrogen peroxide, the specific mechanisms for regulation will be elucidated.
Reduced glutathione (GSH) is regenerated from its oxidized form (GSSH) by the action of an NADPH dependent reductase GSSH + NADPH + H+ à 2 GSH + NADP+ Due to the rapid nature of the reduction of GSSH relative to its synthesis or secretion, the ratio of GSH to GSSH is a good indicator of oxidative stress within cells. GSH and GSSH levels can be determined by HPLC, capillary electrophoresis, or biochemically in microplates. Several different assays have been designed to measure glutathione in samples. By using a luciferin derivative in conjunction with glutathione S-transferase enzyme the amount of GSH would be proportional to the luminescent signal generated when luciferase is added in a subsequent step. Total glutathione can be determined colorimetrically by reacting GSH with DTNB (Ellman’s reagent) in the presence of glutathione reductase. Glutathione reductase reduces GSSH to GSH, which then reacts with DTNB to produce a yellow colored 5-thio-2-nitrobenzoic acid (TNB), which absorbs at 412 nm.
Lipid peroxidation is one of the most widely used indicators of free radical formation, a key indicator of oxidative stress. Measurement of lipid peroxidation has historically relied on the detection of thiobarbituric acid (TBA) reactive compounds such as malondialdehyde generated from the decomposition of lipid peroxidation products. While this method is controversial in that it is quite sensitive, but not necessarily specific to MDA, it remains the most widely used means to determine lipid peroxidation. This reaction, which takes place under acidic conditions at 90-100ºC, results in an adduct that can be measured colorimetrically at 532 nm or by fluorescence using a 530 nm excitation wavelength and a 550 nm emission wavelength. A number of commercial assay kits are available for this assay using absorbance or fluorescence detection technologies. The formation of F2-like prostanoid derivatives of arachidonic acid, termed F2-isoprostanes (IsoP) has been shown to be specific for lipid peroxidation. Unlike the TBA assay, measurement of IsoP appears to be specific to lipid peroxides, they are stable and are not produced by any enzymatic pathway making interpretation easier. There have been a number of commercial ELISA kits developed for IsoPs, but interfering agents in samples requires partial purification of samples prior to running the assay. The only reliable means for detection is through the use of GC/MS, which makes it expensive and limits throughput.
Superoxide detection is based on the interaction of superoxide with some other compound to create a measurable result. The reduction of ferricytochrome c to ferrocytochrome c has been used in a number of situations to assess the rate of superoxide formation. While not completely specific for superoxide this reaction can be monitored colorimetrically at 550 nm. Chemiluminescent reactions have been used for their potential increase in sensitivity over absorbance-based detection methods. The most widely used chemiluminescent substrate is Lucigenin, but this compound has a propensity for redox cycling, which has raised doubts about its use in determining quantitative rates of superoxide production. Coelenterazine has also been used as a chemiluminescent substrate. Hydrocyanine dyes are fluorogenic sensors for superoxide and hydroxyl radical. These dyes are synthesized by reducing the iminium cation of the cyanine (Cy) dyes with sodium borohydride. While weakly fluorescent, upon oxidation their fluorescence intensity increases 100 fold. In addition to being fluorescent, oxidation also converts the molecule from being membrane permeable to an ionic impermeable moiety. The most characterized of these probes are Hydro-Cy3 and Hydro-Cy5.
Hydrogen peroxide (H2O2) is the most important ROS in regards to mitogenic stimulation or cell cycle regulation. There are a number of fluorogenic substrates, which serve as hydrogen donors that have been used in conjunction with horseradish peroxidase (HRP) enzyme to produce intensely fluorescent products. The more commonly used substrates include diacetyldichloro-fluorescein, homovanillic acid, and Amplex® Red. In these examples, increasing amounts of H2O2 form increasing amounts of fluorescent product.
Nitric Oxide The free radical nitric oxide (•NO) is produced by a number of different cell types with a variety of biological functions. Regardless of the source or role, the free radical •NO has a very short half life (t½= 4 seconds), reacting with several different molecules normally present to form either nitrate (NO3-) or nitrite (NO2-) A commonly used method for the indirect determination of •NO is the determination of its composition products nitrate and nitrite colorimetrically. This reaction requires that nitrate (NO3) first be reduced to nitrite (NO2), typically by the action of nitrate reductase. Subsequent determination of nitrite by a two step process provides information on the “total” of nitrate and nitrite. In the presence of hydrogen ions nitrite forms nitrous acid, which reacts with sulfanilamide to produce a diazonium ion. This then coupled to N-(1-napthyl) ethylenediamine to form the chromophore which absorbs at 543 nm. Nitrite only determinations can then be made in a parallel assay where the samples were not reduced prior to the colorimetric assay. Actual nitrate levels are then calculated by the subtraction of nitrite levels from the total. [4]

Taxonomic applicability:
The concentrations of GSH and GSSG have been shown in tissues of human and laboratory animals, including rats, mice and cows (Chen et al., 2010; Giustarini et al., 2013).

References:
Ballatori, N., Krance, S.M., Notenboom, S., Shi, S., Tieu, K., and Hammond, C.L. (2009). Glutathione dysregulation and the etiology and progression of human diseases. Biol. Chem. 390, 191–214.
Chen, C.-A., Wang, T.-Y., Varadharaj, S., Reyes, L.A., Hemann, C., Talukder, M.A.H., Chen, Y.-R., Druhan, L.J., and Zweier, J.L. (2010). S-glutathionylation uncouples eNOS and regulates its cellular and vascular function. Nature 468, 1115–1118.
Giustarini, D., Dalle-Donne, I., Milzani, A., Fanti, P., and Rossi, R. (2013). Analysis of GSH and GSSG after derivatization with N-ethylmaleimide. Nat. Protoc. 8, 1660–1669.
Held P., 2010 Biotek, Measurement of ROS in Cells, http://www.biotek.com/assets/tech_resources/ROS%20Application%20Guide.pdf
Kalinina, E.V., Chernov, N.N., and Novichkova, M.D. (2014). Role of glutathione, glutathione transferase, and glutaredoxin in regulation of redox-dependent processes. Biochem. Biokhimii︠a︡ 79, 1562–1583.
Kamencic, H., Lyon, A., Paterson, P.G., and Juurlink, B.H. (2000). Monochlorobimane fluorometric method to measure tissue glutathione. Anal. Biochem. 286, 35–37.
Parola, M. and Robino, G. (2001). Oxidative stress-related molecules and liver fibrosis. J Hepatol. 35, 297-306
Reuter S. et al., (2010) Oxidative stress, inflammation, and cancer: how are they linked? Free Radic Biol Med.49, 1603-1616
Sánchez-Valle V. et al., (2012) Role of oxidative stress and molecular changes in liver fibrosis: a review. Curr Med Chem. 19, 4850-4860
Tipple, T.E., and Rogers, L.K. (2012). Methods for the Determination of Plasma or Tissue Glutathione Levels. Methods Mol. Biol. Clifton NJ 889, 315–324